Kinetic measurements of one enzymatic reaction
Trypanosoma cruzi: lactoylglutathione lyase (EC 4.4.1.5).
  forward direction; recombinant; pH 7, 27 °C; kcat/Km(Glutathionylspermidine-phenylglyoxal hemithioacetal) 7.5e+06 M^-1 s^-1, Km(Glutathionylspermidine-phenylglyoxal hemithioacetal) 1.4e-05 ± 2.1e-06 M, kcat 105 ± 28 s^-1

Reaction: Glutathionylspermidine-phenylglyoxal hemithioacetal <-> S-Mandelylglutathionylspermidine (SABIO-RK)